Reaction: glycerophosphatidylethanolamine + (9Z)-octadecenoate + H(+) = 1-Oleoylglycerophosphoethanolamine (Delta 9) + H2O
Mass and charge balanced.

The same reaction in each source database:
- BiGG: Sn-Glycero-3-phosphoethanolamine + H+ + Octadecenoate (n-C18:1) = H2O H2O + 1-Acyl-sn-glycero-3-phosphoethanolamine (n-C18:1)
- BiGG: Sn-Glycero-3-phosphoethanolamine + H+ + Octadecenoate (n-C18:1) = 1-Acyl-sn-glycero-3-phosphoethanolamine (n-C18:1) + H2O H2O
- VMH: Water + 1-Acyl-sn-glycero-3-phosphoethanolamine (n-C18:1) => h + octadecenoate (n-C18:1) + sn-Glycero-3-phosphoethanolamine

Names: Lysophosphatidylethanolamine hydrolase (18:1(9Z)); Lysophospholipase L1 (2-acylglycerophosphoethanolamine, n-C18:1) (periplasm)

Source identifiers: BiGG LPEH1819Z_sn1_c, BiGG LPLIPAL1E181pp, VMH LPLIPAL1E181
MetaNetX MNXR101154
